Oxidative Phosphorylation in Escherichia coli
Subsystem of Feist2007_EcMetabol_flux2 (BioModels MODEL3023641273), a genome-scale metabolic model of Escherichia coli. It holds 52 reactions and 94 genes.

1. ATP synthase four protons for one ATP periplasm (ATPS4rpp), EC 3.6.3.14
   ADP [cytosol] + Phosphate [cytosol] + 4 H [periplasm] <-> ATP [cytosol] + 3 H [cytosol] + H2O [cytosol]
   Genes: ((atpF and atpE and atpB) and (atpC and atpD and atpG and atpA and atpH)) or ((atpF and atpE and atpB) and (atpC and atpD and atpG and atpA and atpH) and atpI)

2. gamma butyrobetainyl CoA carnitine CoA transferase (CRNBTCT), EC 2.8.3.21
   gamma butyrobetainyl CoA + L Carnitine <-> L Carnitinyl CoA + gamma butyrobetaine  (cytosol)
   Genes: caiB Closed in the default model.

3. carnitine CoA racemase (CRNCAR), EC 5.1.1
   L Carnitinyl CoA <-> D carnitinyl CoA  (cytosol)
   Genes: caiD Closed in the default model.

4. crotonobetainyl CoA carnitine CoA transferase (CRNCBCT), EC 2.8.3.21
   L Carnitine + crotonobetainyl CoA <-> L Carnitinyl CoA + crotonobetaine  (cytosol)
   Genes: caiB Closed in the default model.

5. Carnityl CoA dehydratse (CRNCDH), EC 4.2.1.149
   L Carnitinyl CoA <-> crotonobetainyl CoA + H2O  (cytosol)
   Genes: caiD Closed in the default model.

6. Crotonobetaine CoA Ligase (CTBTCAL2)
   ATP + CoA + crotonobetaine -> ADP + crotonobetainyl CoA + Phosphate  (cytosol)
   Genes: caiC

7. Carnitine CoA Ligase (CRNCAL2)
   ATP + CoA + L Carnitine -> ADP + L Carnitinyl CoA + Phosphate  (cytosol)
   Genes: caiC

8. D Carnitine CoA Ligase (CRNDCAL2)
   ATP + CoA + D Carnitine -> ADP + D carnitinyl CoA + Phosphate  (cytosol)
   Genes: caiC

9. cytochrome oxidase bd ubiquinol 8 2 protons periplasm (CYTBDpp)
   2 H [cytosol] + 0.5 O2 [cytosol] + Ubiquinol 8 [cytosol] -> H2O [cytosol] + Ubiquinone 8 [cytosol] + 2 H [periplasm]
   Genes: (appC and appB) or (cydA and cydB)

10. cytochrome oxidase bo3 ubiquinol 8 4 protons periplasm (CYTBO3_4pp)
   4 H [cytosol] + 0.5 O2 [cytosol] + Ubiquinol 8 [cytosol] -> H2O [cytosol] + Ubiquinone 8 [cytosol] + 4 H [periplasm]
   Genes: cyoD and cyoC and cyoB and cyoA

11. formate dehydrogenase quinone 8 periplasm (FDH4pp), EC 1.2.2.1
   2 H [cytosol] + Ubiquinone 8 [cytosol] + Formate [periplasm] -> CO2 [cytosol] + Ubiquinol 8 [cytosol] + H [periplasm]
   Genes: (fdoI and fdoH and fdoG) or (fdnG and fdnH and fdnI)

12. glycerol 3 phosphate dehydrogenase ubiquinone 8 (G3PD5), EC 1.1.99.5
   Glycerol 3 phosphate + Ubiquinone 8 -> Dihydroxyacetone phosphate + Ubiquinol 8  (cytosol)
   Genes: (glpA and glpB and glpC) or glpD Closed in the default model.

13. Glucose dehydrogenase ubiquinone 8 as acceptor periplasm (GLCDpp)
   Ubiquinone 8 [cytosol] + D Glucose [periplasm] + H2O [periplasm] -> Ubiquinol 8 [cytosol] + D Gluconate [periplasm] + H [periplasm]
   Genes: yliI or gcd

14. hydrogenase ubiquinone 8 2 protons periplasm (HYD1pp), EC 1.18.99.1
   2 H [cytosol] + H2 [cytosol] + Ubiquinone 8 [cytosol] -> Ubiquinol 8 [cytosol] + 2 H [periplasm]
   Genes: (hyaA and hyaB and hyaC) or (hybC and hybO) or (hycG and hycF and hycE and hycD and hycC and hycB) Closed in the default model.

15. D lactate dehydrogenase (LDH_D2), EC 1.1.2.4
   D Lactate + Ubiquinone 8 -> Pyruvate + Ubiquinol 8  (cytosol)
   Genes: dld

16. pyruvate oxidase (POX), EC 1.2.2.2
   H2O + Pyruvate + Ubiquinone 8 -> Acetate + CO2 + Ubiquinol 8  (cytosol)
   Genes: poxB

17. L Lactate dehydrogenase ubiquinone (L_LACD2), EC 1.1.2.3
   L Lactate + Ubiquinone 8 -> Pyruvate + Ubiquinol 8  (cytosol)
   Genes: lldD

18. NADH dehydrogenase ubiquinone 8 3 protons periplasm (NADH16pp), EC 1.6.5.3
   4 H [cytosol] + Nicotinamide adenine dinucleotide reduced [cytosol] + Ubiquinone 8 [cytosol] -> NAD+ [cytosol] + Ubiquinol 8 [cytosol] + 3 H [periplasm]
   Genes: nuoN and nuoM and nuoL and nuoK and nuoJ and nuoI and nuoH and nuoG and nuoF and nuoE and nuoC and nuoB and nuoA

19. NADH dehydrogenase ubiquinone 8 (NADH5), EC 1.6.5.3
   H + Nicotinamide adenine dinucleotide reduced + Ubiquinone 8 -> NAD+ + Ubiquinol 8  (cytosol)
   Genes: ndh

20. NADPH Quinone Reductase Ubiquinone 8 (NADPHQR2), EC 1.6.99.6
   H + Nicotinamide adenine dinucleotide phosphate reduced + Ubiquinone 8 -> NADP+ + Ubiquinol 8  (cytosol)
   Genes: mdaB

21. NAD transhydrogenase (NADTRHD), EC 1.6.1.1, 1.6.1.2, 1.6.1.3
   NAD+ + Nicotinamide adenine dinucleotide phosphate reduced -> Nicotinamide adenine dinucleotide reduced + NADP+  (cytosol)
   Genes: sthA or (pntB and pntA)

22. Nitrate reductase Ubiquinol 8 periplasm (NO3R1pp), EC 1.7.99.4
   2 H [cytosol] + Nitrate [cytosol] + Ubiquinol 8 [cytosol] -> H2O [cytosol] + Nitrite [cytosol] + Ubiquinone 8 [cytosol] + 2 H [periplasm]
   Genes: (narV and narW and narY and narZ) or (narG and narH and narJ and narI)

23. nitrite Reductase NADH (NTRIR2x), EC 1.7.1.15, 1.7.1.4
   5 H + 3 Nicotinamide adenine dinucleotide reduced + Nitrite -> 2 H2O + 3 NAD+ + Ammonium  (cytosol)
   Genes: nirB and nirD Closed in the default model.

24. polyphosphate kinase (PPK2r), EC 2.7.4.1
   ATP + Diphosphate <-> ADP + Inorganic triphosphate  (cytosol)
   Genes: ppk

25. polyphosphate kinase (PPKr), EC 2.7.4.1
   ATP + Phosphate <-> ADP + Diphosphate  (cytosol)
   Genes: ppk

26. quinol monooxygenase Ubiquinol 8 (QMO2)
   2 O2 + Ubiquinol 8 -> 2 H + 2 Superoxide anion + Ubiquinone 8  (cytosol)
   Genes: ygiN

27. succinate dehydrogenase irreversible (SUCDi), EC 1.3.99.1
   Ubiquinone 8 + Succinate -> Fumarate + Ubiquinol 8  (cytosol)
   Genes: sdhC and sdhD and sdhA and sdhB

28. NAD P transhydrogenase periplasm (THD2pp), EC 1.6.1.1
   Nicotinamide adenine dinucleotide reduced [cytosol] + NADP+ [cytosol] + 2 H [periplasm] -> 2 H [cytosol] + NAD+ [cytosol] + Nicotinamide adenine dinucleotide phosphate reduced [cytosol]
   Genes: pntB and pntA

29. thioredoxin reductase NADPH (TRDR), EC 1.8.1.9
   H + Nicotinamide adenine dinucleotide phosphate reduced + Oxidized thioredoxin -> NADP+ + Reduced thioredoxin  (cytosol)
   Genes: (trxA and (trxB and trxB)) or trxC

30. cytochrome oxidase bd menaquinol 8 2 protons periplasm (CYTBD2pp)
   2 H [cytosol] + Menaquinol 8 [cytosol] + 0.5 O2 [cytosol] -> H2O [cytosol] + Menaquinone 8 [cytosol] + 2 H [periplasm]
   Genes: appC and appB

31. Formate Dehydrogenase menaquinone 8 periplasm (FDH5pp), EC 1.2.2.1
   2 H [cytosol] + Menaquinone 8 [cytosol] + Formate [periplasm] -> CO2 [cytosol] + Menaquinol 8 [cytosol] + H [periplasm]
   Genes: (fdnG and fdnH and fdnI) or (fdoI and fdoH and fdoG)

32. Dimethyl sulfoxide reductase Menaquinol 8 (DMSOR1)
   Dimethyl sulfoxide + Menaquinol 8 -> Dimethyl sulfide + H2O + Menaquinone 8  (cytosol)
   Genes: (ynfE and ynfF and ynfG and ynfH) or (dmsA and dmsB and dmsC) Closed in the default model.

33. glycerol 3 phosphate dehydrogenase menaquinone 8 (G3PD6), EC 1.1.99.5
   Glycerol 3 phosphate + Menaquinone 8 -> Dihydroxyacetone phosphate + Menaquinol 8  (cytosol)
   Genes: glpA and glpB and glpC Closed in the default model.

34. Dimethyl sulfoxide reductase Menaquinol 8 periplasm (DMSOR1pp)
   Menaquinol 8 [cytosol] + Dimethyl sulfoxide [periplasm] -> Menaquinone 8 [cytosol] + Dimethyl sulfide [periplasm] + H2O [periplasm]
   Genes: torZ and torY

35. Hydrogenase menaquinone8 2 protons periplasm (HYD2pp), EC 1.18.99.1
   2 H [cytosol] + H2 [cytosol] + Menaquinone 8 [cytosol] -> Menaquinol 8 [cytosol] + 2 H [periplasm]
   Genes: (hyaA and hyaB and hyaC) or (hybC and hybO) Closed in the default model.

36. Nitrate reductase Menaquinol 8 periplasm (NO3R2pp)
   2 H [cytosol] + Menaquinol 8 [cytosol] + Nitrate [cytosol] -> H2O [cytosol] + Menaquinone 8 [cytosol] + Nitrite [cytosol] + 2 H [periplasm]
   Genes: (narV and narW and narY and narZ) or (narG and narH and narJ and narI)

37. L Lactate dehydrogenase menaquinone (L_LACD3), EC 1.1.2.3
   L Lactate + Menaquinone 8 -> Menaquinol 8 + Pyruvate  (cytosol)
   Genes: lldD

38. quinol monooxygenase menaquinol 8 (QMO3)
   Menaquinol 8 + 2 O2 -> 2 H + Menaquinone 8 + 2 Superoxide anion  (cytosol)
   Genes: ygiN

39. NADH dehydrogenase menaquinone 8 0 protons (NADH10), EC 1.6.5.3
   H + Menaquinone 8 + Nicotinamide adenine dinucleotide reduced -> Menaquinol 8 + NAD+  (cytosol)
   Genes: ndh

40. Trimethylamine N oxide reductase menaquinol 8 (TMAOR1)
   H + Menaquinol 8 + Trimethylamine N oxide -> H2O + Menaquinone 8 + trimethylamine  (cytosol)
   Genes: (ynfE and ynfF and ynfG and ynfH) or (dmsA and dmsB and dmsC) Closed in the default model.

41. NADH dehydrogenase menaquinone 8 3 protons periplasm (NADH17pp), EC 1.6.5.3
   4 H [cytosol] + Menaquinone 8 [cytosol] + Nicotinamide adenine dinucleotide reduced [cytosol] -> Menaquinol 8 [cytosol] + NAD+ [cytosol] + 3 H [periplasm]
   Genes: nuoN and nuoM and nuoL and nuoK and nuoJ and nuoI and nuoH and nuoG and nuoF and nuoE and nuoC and nuoB and nuoA

42. Trimethylamine N oxide reductase menaquinol 8 periplasm (TMAOR1pp)
   Menaquinol 8 [cytosol] + H [periplasm] + Trimethylamine N oxide [periplasm] -> Menaquinone 8 [cytosol] + H2O [periplasm] + trimethylamine [periplasm]
   Genes: (torZ and torY) or (torC and torA)

43. NADPH Quinone Reductase Menaquinone 8 (NADPHQR3), EC 1.6.99.6
   H + Menaquinone 8 + Nicotinamide adenine dinucleotide phosphate reduced -> Menaquinol 8 + NADP+  (cytosol)
   Genes: mdaB

44. Dimethyl sulfoxide reductase Demethylmenaquinol 8 (DMSOR2)
   2 Demethylmenaquinol 8 + Dimethyl sulfoxide -> 2 Demethylmenaquinone 8 + Dimethyl sulfide + H2O  (cytosol)
   Genes: dmsA and dmsB and dmsC Closed in the default model.

45. glycerol 3 phosphate dehydrogenase demethylmenaquinone 8 (G3PD7), EC 1.1.99.5
   2 Demethylmenaquinone 8 + Glycerol 3 phosphate -> 2 Demethylmenaquinol 8 + Dihydroxyacetone phosphate  (cytosol)
   Genes: glpA and glpB and glpC Closed in the default model.

46. Dimethyl sulfoxide reductase Demethylmenaquinol 8 periplasm (DMSOR2pp)
   2 Demethylmenaquinol 8 [cytosol] + Dimethyl sulfoxide [periplasm] -> 2 Demethylmenaquinone 8 [cytosol] + Dimethyl sulfide [periplasm] + H2O [periplasm]
   Genes: torZ and torY

47. Hydrogenase Demethylmenaquinone 8 2 protons periplasm (HYD3pp), EC 1.18.99.1
   2 Demethylmenaquinone 8 [cytosol] + 2 H [cytosol] + H2 [cytosol] -> 2 Demethylmenaquinol 8 [cytosol] + 2 H [periplasm]
   Genes: (hyaA and hyaB and hyaC) or (hybC and hybO) Closed in the default model.

48. Trimethylamine N oxide reductase demethylmenaquinol 8 (TMAOR2)
   2 Demethylmenaquinol 8 + H + Trimethylamine N oxide -> 2 Demethylmenaquinone 8 + H2O + trimethylamine  (cytosol)
   Genes: dmsA and dmsB and dmsC Closed in the default model.

49. NADH dehydrogenase demethylmenaquinone 8 3 protons periplasm (NADH18pp), EC 1.6.5.3
   2 Demethylmenaquinone 8 [cytosol] + 4 H [cytosol] + Nicotinamide adenine dinucleotide reduced [cytosol] -> 2 Demethylmenaquinol 8 [cytosol] + NAD+ [cytosol] + 3 H [periplasm]
   Genes: nuoN and nuoM and nuoL and nuoK and nuoJ and nuoI and nuoH and nuoG and nuoF and nuoE and nuoC and nuoB and nuoA

50. Trimethylamine N oxide reductase demethylmenaquinol 8 periplasm (TMAOR2pp)
   2 Demethylmenaquinol 8 [cytosol] + H [periplasm] + Trimethylamine N oxide [periplasm] -> 2 Demethylmenaquinone 8 [cytosol] + H2O [periplasm] + trimethylamine [periplasm]
   Genes: (torZ and torY) or (torC and torA)

51. NADH dehydrogenase demethylmenaquinone 8 0 protons (NADH9), EC 1.6.5.3
   2 Demethylmenaquinone 8 + H + Nicotinamide adenine dinucleotide reduced -> 2 Demethylmenaquinol 8 + NAD+  (cytosol)
   Genes: ndh

52. NADPH Quinone Reductase 2 Demethylmenaquinone 8 (NADPHQR4), EC 1.6.99.6
   2 Demethylmenaquinone 8 + H + Nicotinamide adenine dinucleotide phosphate reduced -> 2 Demethylmenaquinol 8 + NADP+  (cytosol)
   Genes: mdaB

Genes: atpF, atpE, atpB, atpC, atpD, atpG, atpA, atpH, atpI, caiB, caiC, caiD, appC, appB, cydA, cydB, cyoD, cyoC, cyoB, cyoA, ynfE, ynfF, ynfG, ynfH, dmsA, dmsB, dmsC, torZ, torY, fdoI, fdoH, fdoG, fdnG, fdnH, fdnI, glpA, glpB, glpC, glpD, yliI, gcd, hyaA, hyaB, hyaC, hybC, hybO, hycG, hycF, hycE, hycD, hycC, hycB, dld, lldD, ndh, nuoN, nuoM, nuoL, nuoK, nuoJ, nuoI, nuoH, nuoG, nuoF, nuoE, nuoC, nuoB, nuoA, mdaB, sthA, pntB, pntA, narV, narW, narY, narZ, narG, narH, narJ, narI, nirB, nirD, poxB, ppk, ygiN, sdhC, sdhD, sdhA, sdhB, torC, torA, trxA, trxB, trxC